2-amino-5-methylphenol (cpd25580) in ModelSEED biochemistry

formula C7H9NO, charge 0, mass 123.0; SMILES Cc1ccc(N)c(O)c1; InChIKey HCPJEHJGFKWRFM-UHFFFAOYSA-N

Synonyms: 2-hydroxy-4-methylaniline; 4-amino-3-hydroxytoluene; 6-amino-m-cresol

MetaCyc CPD-9147

Formed in:
- 4-hydroxylaminotoluene <=> 2-amino-5-methylphenol (rxn25176)
Consumed in:
- O2 + 2-amino-5-methylphenol => 2-amino-5-methyl-muconate semialdehyde (rxn25179, EC 1.13.11.74)